Reactions and enzymes of one metabolic pathway
- UDP-glucuronate decarboxylase (EC 4.1.1.35) [Homo sapiens UXS1; Mus musculus Uxs1; Arabidopsis thaliana AXS1, AXS2, UXS1, UXS2, UXS3, UXS4, UXS5, UXS6]: UDP-D-glucuronate = UDP-D-xylose + CO2
   note: natural substrates
   ids: KEGG R01384; MetaCyc UDP-GLUCURONATE-DECARBOXYLASE-RXN; SABIO-RK 9400; BRENDA BR294
Gene names in square brackets are Swiss-Prot proteins with that EC number.

Pathway: UDP-alpha-D-xylose biosynthesis (MetaCyc pathway; reactions matched in BKMS-react)